Automatic matches of the figure's words to Homo sapiens gene names (unchecked): TNFRSF1A, DNMT1, DNMT3A, DNMT3B, DNMT3L, AADAC, FBXW4, H1-0, H1-1, H1-2, H1-3, H1-4, H1-5, H1-6, H1-7, H1-8, H1-10, H2AB1, H2AJ, H2AZ2, H2AX, MACROH2A1, MACROH2A2, H2AZ1, H2AC1, H2AC6, H2AC7, H2AC12, H2AC14, H2AC21, H2AC20, H2AC25, H2BC1, H2BC3, H2BC5, H2BC9, H2BC11, H2BC12, H2BC13, H2BC14, H2BC15, H2BC17, H2BC18, H2BC19P, H2BC20P, H2BC21, H2BC26, H2BC12L, H2BW2, H2BW1, H3-4, H3-5, H4C7, HDAC9, HDAC1, HDAC2, HDAC3, HDAC8, HDAC4, HDAC5, HDAC7, HDAC6, HDAC10, SIRT1, SIRT2, SIRT3, SIRT4, SIRT5, SIRT6, SIRT7, HDAC11

Caption: "Therapeutic Targeting of Epigenetic Mechanisms in TNF-Mediated Cell Death" - Overview of epigenetic inhibitors (DNMT, HDAC, chromatin remodeling inhibitors) and their points of intervention in the TNFR1 pathway for breast cancer treatment
Paper: Targeting TNFR1-driven necroptosis in breast cancer. Misbahuddin Rafeeq, et al. EXCLI J. 2025;24(NA). PMC12828157, F5
Pathway figure: "Therapeutic Targeting of Epigenetic Mechanisms in TNF-Mediated Cell Death" - Overview of epigenetic inhibitors (DNMT, HDAC, chromatin remodeling inhibitors) and their points of intervention in the TNFR1 pathway for breast cancer treatment
